Srrm4 (MGI:MGI:1916205)
GO-CAM causal activity model. Organism: Mus musculus.

Annotated activities:
- Srrm4 acts causally upstream of or within sensory perception of sound [PMID 423972]
- Srrm4 acts causally upstream of or within regulation of alternative mRNA splicing, via spliceosome [PMID 23055939]